Glutathione synthesis
Key event 1287, AOP-Wiki

Level of organisation: Cellular
Cell type: hepatocyte
Component: process glutathione biosynthetic process (GO:0006750), object glutathione (CHEBI:16856), action decreased
Upstream events: Down Regulation, GSS and GSTs gene
Downstream events: Activation, 3-hydroxy-3-methylglutaryl-CoA reductase gene

Part of:
- Perturbation of cholesterol and glutathione homeostasis leading to hepatotoxicity: Integrated multi-OMICS approach for building AOP (AOP 209, as key event)